Curated chemical-gene interactions, Comparative Toxicogenomics Database
Organism: Homo sapiens

The compound results in decreased activity of protein:
- ABCB1 (PMID 7905786)
- ABCB11 (PMID 24014644)
- CYP2J2 (PMID 12851038)
- KCNA5 (PMID 8772706)
- KCNH2 (PMID 10422790)

The compound results in increased activity of protein:
- CASP2, CASP3, CASP6, CASP8, CASP9 (PMID 16569656)

The compound results in increased expression of protein:
- BAX, CDKN1A, CDKN1B, TP53 (PMID 12244568)

The compound results in decreased expression of protein:
- IL4, IL5 (PMID 10469039)
- BCL2 (PMID 12244568)
- PTH (PMID 15872215)

The compound analog results in increased expression of protein:
- BAX, CD82, NME1 (PMID 19289568)

The compound results in increased cleavage of protein:
- CASP3, CASP8, CASP9 (PMID 20570632)

The compound analog results in decreased phosphorylation of protein:
- AKT1, EGFR (PMID 19289568)

The compound results in increased expression of mRNA:
- DDIT3, MT1G (PMID 32870474)

The compound analog results in decreased expression of protein:
- BCL2 (PMID 19289568)

The compound analog results in increased activity of protein:
- CASP3 (PMID 19289568)

The compound analog results in decreased activity of protein:
- CYP2J2 (PMID 19289568)

The compound analog results in increased expression of mRNA:
- CYP3A4 (PMID 12505310)

The compound binds to protein:
- KCNH2 (PMID 18701618)

The compound affects the expression of mRNA:
- PDK4 (PMID 32870474)

The compound results in decreased expression of protein modified form:
- RPS6 (PMID 20570632)

Interactions in context:
- ABCB1 protein affects the transport of the compound (PMID 10350002)
- ABCB1 protein affects the transport of the compound analog (PMID 10350002)
- the compound inhibits the reaction [ABCB11 protein results in increased transport of Taurocholic Acid] (PMID 24014644)
- 11,12-epoxy-5,8,14-eicosatrienoic acid inhibits the reaction [the compound analog results in decreased phosphorylation of AKT1 protein] (PMID 19289568)
- Dasatinib promotes the reaction [the compound results in increased activity of CASP3 protein] (PMID 20570632)
- midostaurin promotes the reaction [the compound results in increased activity of CASP3 protein] (PMID 20570632)
- 11,12-epoxy-5,8,14-eicosatrienoic acid inhibits the reaction [the compound analog results in increased expression of CD82 protein] (PMID 19289568)
- CYP2J2 protein results in increased hydroxylation of the compound (PMID 24021950)
- CYP3A4 protein affects the metabolism of the compound (PMID 15383492)
- CYP3A4 protein results in increased degradation of the compound (PMID 15684493)
- CYP3A4 protein results in increased metabolism of the compound (PMID 15869686)
- Ketoconazole inhibits the reaction [CYP3A4 protein results in increased metabolism of the compound] (PMID 15869686)
- the compound promotes the reaction [CYP3A4 protein results in increased oxidation of 7-benzyloxy-4-trifluoromethylcoumarin] (PMID 19299527)
- CYP3A5 protein affects the metabolism of the compound (PMID 15383492)
- 11,12-epoxy-5,8,14-eicosatrienoic acid inhibits the reaction [the compound analog results in decreased phosphorylation of EGFR protein] (PMID 19289568)
- the compound inhibits the reaction [Histamine results in increased expression of IL10 protein] (PMID 12925206)
- the compound inhibits the reaction [IL4 protein results in increased expression of IL13 protein] (PMID 12925206)
- the compound inhibits the reaction [IL4 protein results in decreased expression of IL2 mRNA] (PMID 12925206)
- the compound inhibits the reaction [IL4 protein results in decreased expression of IL2 protein] (PMID 12925206)
- the compound inhibits the reaction [IL4 protein results in decreased expression of TNF mRNA] (PMID 12925206)
- the compound inhibits the reaction [IL4 protein results in decreased expression of TNF protein] (PMID 12925206)
- the compound inhibits the reaction [IL4 protein results in increased expression of IL4 mRNA] (PMID 12925206, 12925206)
- the compound inhibits the reaction [IL4 protein results in increased expression of IL4 protein] (PMID 12925206)
- the compound inhibits the reaction [IL4 protein results in increased expression of IL5 mRNA] (PMID 12925206)
- the compound inhibits the reaction [IL4 protein results in increased expression of IL5 protein] (PMID 12925206)
- the compound inhibits the reaction [IL4 protein results in increased expression of IL6 mRNA] (PMID 12925206)
- the compound inhibits the reaction [Histamine results in increased expression of IL5 protein] (PMID 12925206)
- KCNE1 protein inhibits the reaction [KCNQ1 protein mutant form results in increased susceptibility to the compound] (PMID 16931984)
- 2-(4-(2-(3,4-dichlorophenyl)ethyl)phenylamino)benzoic acid inhibits the reaction [the compound inhibits the reaction [KCNH2 protein results in increased transport of Thallium]] (PMID 21158687)
- beta-Cyclodextrins analog inhibits the reaction [the compound results in decreased activity of KCNH2 protein] (PMID 17513944)
- Chlorobutanol promotes the reaction [the compound binds to and results in decreased activity of KCNH2 protein] (PMID 20071423)
- Ciclopirox inhibits the reaction [the compound inhibits the reaction [KCNH2 protein results in increased transport of Thallium]] (PMID 21158687)
- Hydrogen Peroxide inhibits the reaction [the compound results in decreased activity of KCNH2 protein mutant form] (PMID 10828461)
- the compound binds to and results in decreased activity of KCNH2 protein (PMID 11005845, 11705456, 12388285)
- [the compound co-treated with dofetilide] binds to and results in decreased activity of KCNH2 protein (PMID 20071423)
- [the compound co-treated with ergotoxin, Centruroides noxius] binds to and results in decreased activity of KCNH2 protein (PMID 20071423)
- [the compound co-treated with Fluvoxamine] binds to and results in decreased activity of KCNH2 protein (PMID 20071423)
- the compound inhibits the reaction [KCNH2 protein results in increased transport of Thallium] (PMID 19583963, 21158687)
- the compound promotes the reaction [Chlorobutanol binds to and results in decreased activity of KCNH2 protein] (PMID 20071423)
- the compound promotes the reaction [Ketoconazole results in decreased activity of KCNH2 protein] (PMID 9694927)
- KCNQ1 protein mutant form results in increased susceptibility to the compound (PMID 16931984)
- 11,12-epoxy-5,8,14-eicosatrienoic acid inhibits the reaction [the compound analog results in increased expression of NME1 protein] (PMID 19289568)

Effects on cell and tissue processes:
- Ketoconazole promotes the reaction [the compound results in increased apoptotic process], in Hep G2 Cells (PMID 12244568)
- the compound results in increased apoptotic process, in Melanocytes, Cell Line, Tumor (PMID 16569656)
- the compound results in increased apoptotic process, in Hep G2 Cells (PMID 12244568)
- the compound results in increased apoptotic process, in Intestine, Large, Cell Line, Tumor (PMID 12244568)
- the compound results in increased apoptotic process, in Fibroblasts, Cell Line, Tumor (PMID 12244568)
- [the compound co-treated with Ketoconazole] results in decreased cell population proliferation, in Leukocytes, Mononuclear (PMID 12244568)
- the compound results in decreased cell population proliferation, in T-Lymphocytes (PMID 10469039)
- the compound results in decreased cellular metabolic process, in Neurons, Cell Line, Tumor (PMID 32870474)
- the compound inhibits the reaction [Antigens results in increased histamine secretion mediated by immunoglobulin], in Nose (PMID 7687510)
- the compound results in decreased histamine secretion mediated by immunoglobulin, in Basophils (PMID 7686799)
- the compound results in decreased inward rectifier potassium channel activity, in HEK293 Cells (PMID 30561737)
- the compound inhibits the reaction [N-Formylmethionine Leucyl-Phenylalanine results in increased leukocyte chemotaxis], in Eosinophils (PMID 8067599)
- the compound inhibits the reaction [N-Formylmethionine Leucyl-Phenylalanine results in increased leukocyte chemotaxis], in Neutrophils (PMID 8067599)
- the compound inhibits the reaction [Platelet Activating Factor results in increased leukocyte chemotaxis], in Eosinophils (PMID 8067599)
- the compound inhibits the reaction [Platelet Activating Factor results in increased leukocyte chemotaxis], in Neutrophils (PMID 8067599)
- the compound results in increased negative regulation of inward rectifier potassium channel activity, in HEK293 Cells (PMID 30561737)
- the compound inhibits the reaction [N-Formylmethionine Leucyl-Phenylalanine results in increased neutrophil activation], in Neutrophils (PMID 8067599)
- the compound inhibits the reaction [Platelet Activating Factor results in increased neutrophil activation], in Neutrophils (PMID 8067599)
- the compound affects regulation of cytosolic calcium ion concentration, in Myocytes, Cardiac, Stem Cells (PMID 28717111)
- the compound affects regulation of mitochondrial membrane potential, in Melanocytes, Cells, Cultured (PMID 16569656)
- the compound affects regulation of nervous system process, in Brain (PMID 1418048)
- [Astemizole results in decreased xenobiotic metabolic process] which results in decreased hydroxylation of the compound, in Myocytes, Cardiac, Cell Line (PMID 24021950)
- [Cisapride results in decreased xenobiotic metabolic process] which results in decreased hydroxylation of the compound, in Myocytes, Cardiac, Cell Line (PMID 24021950)
- [Clotrimazole results in decreased xenobiotic metabolic process] which results in decreased hydroxylation of the compound, in Myocytes, Cardiac, Cell Line (PMID 24021950)
- [Danazol results in decreased xenobiotic metabolic process] which results in decreased hydroxylation of the compound, in Myocytes, Cardiac, Cell Line (PMID 24021950)
- [Ketoconazole results in decreased xenobiotic metabolic process] which results in decreased hydroxylation of the compound, in Myocytes, Cardiac, Cell Line (PMID 24021950)
- [Methadyl Acetate results in increased xenobiotic metabolic process] which results in increased hydroxylation of the compound, in Myocytes, Cardiac, Cell Line (PMID 24021950)
- [Omeprazole results in decreased xenobiotic metabolic process] which results in decreased hydroxylation of the compound, in Myocytes, Cardiac, Cell Line (PMID 24021950)
- [Phenobarbital results in decreased xenobiotic metabolic process] which results in decreased hydroxylation of the compound, in Myocytes, Cardiac, Cell Line (PMID 24021950)
- [Phenytoin results in decreased xenobiotic metabolic process] which results in decreased hydroxylation of the compound, in Myocytes, Cardiac, Cell Line (PMID 24021950)
- [Pimozide results in decreased xenobiotic metabolic process] which results in decreased hydroxylation of the compound, in Myocytes, Cardiac, Cell Line (PMID 24021950)
- [Ritonavir results in decreased xenobiotic metabolic process] which results in decreased hydroxylation of the compound, in Myocytes, Cardiac, Cell Line (PMID 24021950)
- [Rosiglitazone results in decreased xenobiotic metabolic process] which results in decreased hydroxylation of the compound, in Myocytes, Cardiac, Cell Line (PMID 24021950)
- [sertindole results in increased xenobiotic metabolic process] which results in increased hydroxylation of the compound, in Myocytes, Cardiac, Cell Line (PMID 24021950)

Compound: Terfenadine (MeSH D016593)
